4-hydroxymidazolam
Rattus norvegicus, Comparative Toxicogenomics Database, MeSH C042940

Effects on cell and tissue processes:
- [Dexamethasone results in increased xenobiotic metabolic process] which results in increased chemical synthesis of 4-hydroxymidazolam, in Intestines, Epithelial Cells, Microsomes (PMID 11091129)
- [Dexamethasone results in increased xenobiotic metabolic process] which results in increased chemical synthesis of 4-hydroxymidazolam, in Microsomes, Liver (PMID 11091129)
- [Glycerol results in decreased xenobiotic metabolic process] which results in decreased chemical synthesis of 4-hydroxymidazolam, in Microsomes, Liver (PMID 11091129)
- [Ketoconazole results in decreased xenobiotic metabolic process] which results in decreased chemical synthesis of 4-hydroxymidazolam, in Intestines, Epithelial Cells, Microsomes (PMID 11091129)
- [Ketoconazole results in decreased xenobiotic metabolic process] which results in decreased chemical synthesis of 4-hydroxymidazolam, in Microsomes, Liver (PMID 11091129)
- [Troleandomycin results in decreased xenobiotic metabolic process] which results in decreased chemical synthesis of 4-hydroxymidazolam, in Intestines, Epithelial Cells, Microsomes (PMID 11091129)
